Palmitoleoyl-lipid (cpd36320) in ModelSEED biochemistry

formula C16H29OR, charge 0; SMILES *C(=O)CCCCCCC/C=C\CCCCCC

Synonyms: a (9Z)-hexadecenoyl-containing glycerolipid; a [glycerolipid]-palmitoleate; a [phospholipid]-palmitoleate

MetaCyc Palmitoleoyl-lipid, Palmitoleoyl-phospholipid; ChEBI 88261

Formed in:
- O2 + 2 H+ + 2 Reduced-ferredoxins + Palmitoyl-lipid <=> 2 H2O + 2 Oxidized-ferredoxins + Palmitoleoyl-lipid (rxn43225)
Consumed in:
- O2 + 2 H+ + 2 FERROCYTOCHROME-B5 + Palmitoleoyl-lipid <=> 2 H2O + 2 FERRICYTOCHROME-B5 + CPD-17413 (rxn44778)
- O2 + 2 H+ + Palmitoleoyl-lipid + 2 Fe(II)-[cytochrome b5] <=> 2 H2O + CPD-17413 + 2 Fe(III)-[cytochrome b5] (rxn52238)
- Palmitoleoyl-lipid <=> a [phospholipid]-palmitelaidate (rxn57217)
- S-Adenosyl-L-methionine + Palmitoleoyl-lipid <=> S-Adenosyl-homocysteine + H+ + a [phospholipid]-8-(2-hexylcyclopropyl)octanoate (rxn60632)